Relations of Homo sapiens FMNL2 in Comparative Toxicogenomics Database, through Pathway Commons
Gene-to-gene relations here were derived automatically, often by joining two papers through a shared chemical. They need not mean that one gene acts on the other.

FMNL2 has its expression controlled by INS [PMID 28628672]; NOG [PMID 27188386].
FMNL2 has its state changed by AQP7 [PMID 11972053, 32406909]; AQP9 [PMID 11972053, 19341753, 32406909]; AS3MT [PMID 28537708, 32406909]; CTSL [PMID 23968587, 32406909]; GSTO1 [PMID 16930657, 32406909]; PNP [PMID 12928150, 19248796, 32406909]; SLCO1B1 [PMID 16479312, 32406909].
FMNL2 is affected by (-)-epigallocatechin 3-gallate [PMID 22079256]; 17beta-estradiol [PMID 20106945, 22574217]; 2,2',4,4'-Tetrabromodiphenyl ether [PMID 31675489]; 2,4,6-tribromophenol [PMID 31675489]; 2,4-dibromophenyl 2,4,6-tribromophenyl ether [PMID 31675489]; 3,3',5,5'-tetrabromobisphenol A [PMID 31675489]; 3-isobutyl-1-methyl-7H-xanthine [PMID 28628672]; Aflatoxin B2 alpha [PMID 30157460]; CGP 52608 [PMID 28238834]; FR900359 [PMID 37730182]; Resveratrol [PMID 19167446]; aflatoxin B1 [PMID 27153756, 30157460]; all-trans-retinoic acid [PMID 33167477]; aristolochic acid A [PMID 33212167]; arsenite(3-) [PMID 32406909]; benzo[a]pyrene [PMID 19770486, 20064835, 20106945, 21632981, 30157460, 32234424]; benzo[a]pyrene diol epoxide I [PMID 19150397]; benzo[e]pyrene [PMID 30157460]; bisphenol A [PMID 31601247, 31675489]; bisphenol F [PMID 28628672]; caffeine [PMID 35688186]; cisplatin [PMID 19561079, 25270620, 27594783]; coumestrol [PMID 19167446]; cyclosporin A [PMID 20106945, 25562108, 27989131]; decabromodiphenyl ether [PMID 31675489].
FMNL2 is affected by dexamethasone [PMID 28628672]; dorsomorphin [PMID 27188386]; doxorubicin [PMID 29803840]; fulvestrant [PMID 31601247]; indometacin [PMID 28628672]; ivermectin [PMID 32959892]; leflunomide [PMID 28988120]; methapyrilene [PMID 30157460]; naphthoquinone [PMID 23811387]; paracetamol [PMID 17562736, 25458485, 29067470]; perfluorononanoic acid [PMID 32588087]; perfluorooctanoic acid [PMID 26879310]; potassium chromate [PMID 22079256]; silicon dioxide [PMID 25895662]; sunitinib [PMID 31533062]; thimerosal [PMID 27188386]; trichostatin A [PMID 26272509, 27188386, 28542535]; troglitazone [PMID 19140230]; valproic acid [PMID 29154799]; vorinostat [PMID 27188386].
FMNL2 is in a complex with G3BP1; RORA.